Regulon: MntR regulon
Species: Streptococcus mutans UA159
Database: RegPrecise 3
Biological process: Manganese homeostasis
Effector: Manganese ion, (Mn2+)
Regulator family: DtxR
Regulator locus tag: SMU.186
Regulog: MntR - Streptococcaceae
Regulator type: Transcription factor
Regulation mode: repressor
Size: 3 genes in 1 operons
Method: comparative genomics reconstruction; positions are relative to the first gene's start codon

Regulated operons:
Operon mntB-mntC-mntA
  Site: AAAATTAACTTGACTTAATTTT at -57 (score 6.4)
  mntB (SMU.182): Manganese ABC transporter, ATP-binding protein
  mntC (SMU.183): Manganese ABC transporter, permease protein
  mntA (SMU.184): Manganese ABC transporter, substrate-binding protein
